Target: SLC25A38
Organism: Homo sapiens
Identifier: Q96DW6
Protein name: Mitochondrial glycine transporter

Regulation collected from pathway and interaction resources:
- Binding partners, no direction known: EMG1 [HPRD, SPIKE; PMID 16169070]; ZSCAN16 [HPRD, SPIKE; PMID 16169070]

Intercellular roles and location: intracellular, receptor, transmembrane